OR2AG1 (olfactory receptor, family 2, subfamily AG, member 1)
Signalling relations curated in SPIKE. Organism: Homo sapiens.

- Member of: Olfactory receptors-F2 (family)
- Interacts with: MPDZ (IP) [PMID 19909339]